Col4a6
Organism: Mus musculus

Receptors in cell-cell communication lists:
Cd93 (Complement component C1q receptor): listed by Baccin 2020, Cain 2020, CellTalkDB, LIANA mouse consensus, Skelly 2018; other ligand; curators' verdict: not expressed; PMID 1377218
Itgb1 (Integrin beta-1): listed by Cain 2020, CellTalkDB, ConnectomeDB2025, Skelly 2018; inferred from the human pair; PMID 9669995, 10381815, 12123670
Cd47 (Leukocyte surface antigen CD47): listed by Cain 2020, LIANA mouse consensus, Skelly 2018
Itga2 (Integrin alpha-2): listed by Cain 2020, ConnectomeDB2025, Skelly 2018; inferred from the human pair; PMID 10381815, 12123670
Adgrg6 (Adhesion G protein-coupled receptor G6): listed by CellChatDB v2, ConnectomeDB2025; ADGRG signalling; cell-cell contact; inferred from the human pair; PMID 31462748, 25118328
Cd44 (CD44 antigen): listed by CellChatDB v2, LIANA mouse consensus; COLLAGEN signalling; ecm-receptor; KEGG: mmu04512
Gp6 (Platelet glycoprotein VI): listed by CellChatDB v2, LIANA mouse consensus; COLLAGEN signalling; ecm-receptor; KEGG: mmu04512
Itga1 (Integrin alpha-1): listed by Cain 2020, Skelly 2018
Itga1+Itgb1: listed by CellChatDB v2, LIANA mouse consensus; COLLAGEN signalling; ecm-receptor; KEGG: mmu04512
Itga10+Itgb1: listed by CellChatDB v2, LIANA mouse consensus; COLLAGEN signalling; ecm-receptor; KEGG: mmu04512
Itga11+Itgb1: listed by CellChatDB v2, LIANA mouse consensus; COLLAGEN signalling; ecm-receptor; KEGG: mmu04512
Itga2+Itgb1: listed by CellChatDB v2, LIANA mouse consensus; COLLAGEN signalling; ecm-receptor; KEGG: mmu04512
Itga3+Itgb1: listed by CellChatDB v2, LIANA mouse consensus; COLLAGEN signalling; ecm-receptor; KEGG: mmu04512
Itga9+Itgb1: listed by CellChatDB v2, LIANA mouse consensus; COLLAGEN signalling; ecm-receptor; KEGG: mmu04512
Itgav (Integrin alpha-V): listed by Cain 2020, Skelly 2018
Itgav+Itgb8: listed by CellChatDB v2, LIANA mouse consensus; COLLAGEN signalling; ecm-receptor; KEGG: mmu04512
Sdc1 (Syndecan-1): listed by CellChatDB v2, LIANA mouse consensus; COLLAGEN signalling; ecm-receptor; KEGG: mmu04512
Ddr1 (Epithelial discoidin domain-containing receptor 1): listed by ConnectomeDB2025; inferred from the human pair; PMID 9659900
Ddr2 (Discoidin domain-containing receptor 2): listed by ConnectomeDB2025; inferred from the human pair; PMID 9659900
Sdc4 (Syndecan-4): listed by CellChatDB v2; COLLAGEN signalling; ecm-receptor; KEGG: mmu04512